New Insights from IGF-IR Stimulating Activity Analyses: Pathological Considerations
New Insights from IGF-IR Stimulating Activity Analyses: Pathological Considerations . Joseph A.M.J.L. Janssen. Cells. 2020 Apr;9(4):862. PMC7226833, F5a

(A) Mechanisms of balanced agonism; activation of the IGF-IR stimulates not only the AKT pathway by phosphorylation of IRS-I and PI3K, but in addition, stimulates the β-arrestin-1 (β-arr1) pathway which leads to proteasomal degradation of the IGF-IR through an ubiquitin (Ub)-mediated mechanism and ERK activation. (B) Beta-arrestin-1 biased agonism. Binding of monoclonal (blocking) antibodies directed against the IGF-IR block the kinase cascade pathway (by blocking phosphorylation of IRS-1, PI3K and AKT) but simultaneously activate the β-arrestin-1 (β-arr1) pathway which induces enhanced IGF-IR receptor internalization (ubiquitination) and activation of ERK signaling pathway. (Modified from Salisbury & Tomblin. Insulin/Insulin-like growth factors in cancer: new roles for the aryl hydrocarbon receptor, tumor resistance mechanisms, and new blocking strategies. Front Endocrinol (Lausanne), 2015; 6:12).

Possible Homo sapiens genes, matched automatically to the figure's text: IGF1, IRS1, MAPK3, MAPK1, IGF1R, AKT2, AKT3, AKT1
